One subsystem of OptFlux repository model iJK849, a genome-scale metabolic model of an organism that the file does not name: 15 reactions.

1. D-Glyceraldehyde:NAD+ oxidoreductase
   glyt + NADH + H+ ⇌ gald + NAD+ + H2O  (compartment p)

2. Glycerol:NADP+ oxidoreductase/alcohol dehydrogenase
   gald + NADPH + H+ ⇌ glyc + NADP+  (compartment p)

3. aldehyde reductase, EC 1.1.1, 1.1.1.-
   gald + NADH + H+ ⇌ glyc + NAD+  (compartment p)

4. glycerol kinase
   ATP C10H12N5O13P3 + glyc → ADP C10H12N5O10P2 + glyl3p  (compartment p)

5. glycerol-3-phosphate O-acyltransferase
   glyl3p + palmcoa → ag3pi + CoA  (compartment p)

6. 1-acyl-sn-glycerol-3-phosphate acyltransferase
   ag3pi + palmcoa → dag3pi + CoA  (compartment p)

7. phosphatic acid phosphatase
   dag3pi + H2O → dag12 + Phosphate  (compartment p)

8. diacylglycerol kinase
   ATP C10H12N5O13P3 + dag12 → ADP C10H12N5O10P2 + dag3pi  (compartment p)

9. diacylglycerol acyltransferase
   dag12 + myrcoa → tag + CoA  (compartment p)

10. triacylglycerol lipase
   tag + H2O → cooh + dag  (mitochondrion)

11. MGDG synthase
   dag12 + agal → mgdg + UDP C9H11N2O12P2  (cytosol)

12. DGD
   mgdg + agal → UDP C9H11N2O12P2 + dgdg  (cytosol)

13. DGD_M
   mgdg + agal → UDP C9H11N2O12P2 + dgdg  (mitochondrion)

14. UDP-6-sulfo-6-deoxyglucose sulfohydrolase, EC 3.13.1.1
   udpglc + sulft → H2O + UDP-6-sulfoquinovose  (cytosol)

15. sulfoquinovosyltransferase
   UDP-6-sulfoquinovose + dag12 → UDP C9H11N2O12P2 + sqdg  (cytosol)

Subsystem: glycerolipid